The odorant receptors in the formation of the sensory map
The role of the odorant receptors in the formation of the sensory map. Simona Francia, et al. BMC Biol. 2021;19:174. PMC8394594, F2

Local increase of cAMP and Ca2+ coupled to odorant receptors expressed at the cilia and at the axon terminal. Schematic diagram of the signaling pathway coupled to the odorant receptors (OR) expressed at the cilia and at the axon terminal of olfactory sensory neurons. Both the ORs expressed at the cilia and the ORs at the axon terminal are coupled to local increase of cAMP and Ca2+. At the cilia, the influx of Ca2+ through the CNG channels leads to the opening of Ca2+-dependent Cl- channels (not shown in figure). The presence of these Cl- channels also at the axon terminal remains elusive. AC III adenylyl cyclase III, CaM Calmodulin, PDE phosphodiesterase, PEBP1 phosphatidylethanolamine binding protein-1 indicated by blue dots, at the axon terminal, while odorant molecules are indicated by dots of different colors, at the cilia
